A KEGG ortholog group

Diseases:
  Midface hypoplasia, hearing impairment, elliptocytosis, and nephrocalcinosis (H02383)

Functional classification:
  KEGG Orthology (KO) > Not Included in Pathway or Brite > Unclassified: signaling and cellular processes > Signaling proteins

This ortholog is AMME syndrome candidate gene 1 protein.
KEGG ortholog K24611
Symbol: AMMECR1, AMMECR1L

Genes in model organisms:
  Homo sapiens (human): AMMECR1L, AMMECR1
  Mus musculus (house mouse): Ammecr1l, Ammecr1
  Drosophila melanogaster (fruit fly): CG5902
  Caenorhabditis elegans (nematode): R166.3
  Saccharomyces cerevisiae (budding yeast): YOR289W
  Arabidopsis thaliana (thale cress): AT2G38710
  Rattus norvegicus (rat): Ammecr1l, Ammecr1
  Danio rerio (zebrafish): ammecr1
  Schizosaccharomyces pombe (fission yeast): SPOM_SPAC688.03C
  Oryza sativa japonica (Japanese rice): 4349471

References:
  Vitelli F et al. Identification and characterization of a highly conserved protein absent in the Alport syndrome (A), mental retardation (M), midface hypoplasia (M), and  elliptocytosis (E) contiguous gene deletion syndrome (AMME). Genomics 55:335-40 (1999) doi:10.1006/geno.1998.5666
